Carbon fixation in photosynthetic organisms in Escherichia coli
Subsystem of Escherichia_coli_MG1655_HMOs (BioModels MODEL2405300001), a genome-scale metabolic model of Escherichia coli. It holds 13 reactions and 19 genes.
The model assigns no subsystems; reactions are grouped by the KEGG pathway of their KEGG reaction, so a group may be only a fragment of its pathway.

1. L-alanine transaminase (ALATA_L), EC 2.6.1.2
   2-Oxoglutarate + L-Alanine <=> L-Glutamate + Pyruvate  (cytosol)
   Genes: NP_416793.1 or NP_416880.1

2. Aspartate transaminase (ASPTA), EC 2.6.1.1
   2-Oxoglutarate + L-Aspartate <=> L-Glutamate + Oxaloacetate  (cytosol)
   Genes: NP_415133.1 or NP_415448.1 or NP_418478.1

3. Malate dehydrogenase (MDH), EC 1.1.1.299, 1.1.1.37
   L-Malate + Nicotinamide adenine dinucleotide <=> H+ + Nicotinamide adenine dinucleotide - reduced + Oxaloacetate  (cytosol)
   Genes: NP_417241.1 or NP_417703.1

4. Phosphoenolpyruvate carboxykinase (PPCK), EC 4.1.1.49
   ATP + Oxaloacetate => ADP + CO2 + Phosphoenolpyruvate  (cytosol)
   Genes: NP_417862.1

5. Phosphoenolpyruvate carboxylase (PPC), EC 4.1.1.31
   CO2 + H2O + Phosphoenolpyruvate => H+ + Oxaloacetate + Phosphate  (cytosol)
   Genes: NP_418391.1

6. Fructose-bisphosphate aldolase (FBA), EC 4.1.2.13
   D-Fructose 1,6-bisphosphate <=> Dihydroxyacetone phosphate + Glyceraldehyde 3-phosphate  (cytosol)
   Genes: NP_416287.1 or NP_416600.4 or NP_417400.1

7. Sedoheptulose 1,7-bisphosphate D-glyceraldehyde-3-phosphate-lyase (FBA3), EC 4.1.2.13
   Sedoheptulose 1,7-bisphosphate <=> Dihydroxyacetone phosphate + D-Erythrose 4-phosphate  (cytosol)
   Genes: NP_417400.1

8. Triose-phosphate isomerase (TPI), EC 5.3.1.1
   Dihydroxyacetone phosphate <=> Glyceraldehyde 3-phosphate  (cytosol)
   Genes: NP_418354.1

9. Glyceraldehyde-3-phosphate dehydrogenase (GAPD), EC 1.2.1.12, 1.2.1.59
   Glyceraldehyde 3-phosphate + Nicotinamide adenine dinucleotide + Phosphate <=> 3-Phospho-D-glyceroyl phosphate + H+ + Nicotinamide adenine dinucleotide - reduced  (cytosol)
   Genes: NP_416293.1

10. Phosphoglycerate kinase (PGK), EC 2.7.2.3
   3-Phospho-D-glycerate + ATP <=> 3-Phospho-D-glyceroyl phosphate + ADP  (cytosol)
   Genes: NP_417401.1

11. Malic enzyme (NAD) (ME1), EC 1.1.1.38, 1.1.1.39
   L-Malate + Nicotinamide adenine dinucleotide => CO2 + Nicotinamide adenine dinucleotide - reduced + Pyruvate  (cytosol)
   Genes: NP_415996.2

12. Malic enzyme (NADP) (ME2), EC 1.1.1.40
   L-Malate + Nicotinamide adenine dinucleotide phosphate => CO2 + Nicotinamide adenine dinucleotide phosphate - reduced + Pyruvate  (cytosol)
   Genes: NP_416958.1

13. Ribulose 5-phosphate 3-epimerase (RPE), EC 5.1.3.1
   D-Ribulose 5-phosphate <=> D-Xylulose 5-phosphate  (cytosol)
   Genes: NP_417845.1 or NP_418721.1

Genes: NP_416793.1, NP_416880.1, NP_415133.1, NP_415448.1, NP_418478.1, NP_416287.1, NP_416600.4, NP_417400.1, NP_416293.1, NP_417241.1, NP_417703.1, NP_415996.2, NP_416958.1, NP_417401.1, NP_418391.1, NP_417862.1, NP_417845.1, NP_418721.1, NP_418354.1